Ganglioside Fuc-GA1(d20:0)

SwissLipids class SLM:000758358.
Synonyms: alpha-L-fucosyl-(1->2)-beta-D-galactosyl-(1->3)-N-acetyl-beta-D-galactosaminyl-(1->4)-beta-D-galactosyl-(1->4)-beta-D-glucosyl-(1<->1')-ceramide(d20:0)
Parent class: alpha-L-fucosyl-(1->2)-beta-D-galactosyl-(1->3)-N-acetyl-beta-D-galactosaminyl-(1->4)-beta-D-galactosyl-(1->4)-beta-D-glucosyl-(11')-ceramide
Formula: C53H95N2O27R
SMILES: O[C@H]1[C@H](O[C@@H](O[C@@H]2[C@H]([C@H](O[C@@H]3[C@H](O)[C@H]([C@H](O[C@@H]4[C@H](O[C@@H](OC[C@@H]([C@@H](CCCCCCCCCCCCCCCCC)O)NC(=O)*)[C@@H]([C@H]4O)O)CO)O[C@@H]3CO)O)O[C@H](CO)[C@@H]2O)NC(C)=O)[C@@H]([C@H]1O)O[C@@H]5O[C@H]([C@H]([C@H]([C@@H]5O)O)O)C)CO
ChEBI: CHEBI:141626
Lipid structures in the class: 85